metolachlor
Eisenia andrei, Comparative Toxicogenomics Database, MeSH C051786

Metolachlor results in increased activity of protein:
- CAT (PMID 23666323)

Interactions in context:
- metolachlor promotes the reaction [Endosulfan results in decreased activity of ACHE protein] (PMID 23666323)
- metolachlor promotes the reaction [Temefos results in decreased activity of ACHE protein] (PMID 23666323)

Effects on cell and tissue processes:
- metolachlor results in increased glutathione transferase activity (PMID 23666323)
